Regulation of Heme biosynthesis by MIMS2. (Human)
Organism: Homo sapiens
Type: Gene Ontology causal activity model

Activities:
1. protein-macromolecule adaptor activity, enabled by MIMS2 [sequence similarity: GO_REF:0000024]
   input: PPOX [GO_REF:0000024]; FECH [GO_REF:0000024]
   occurs in: mitochondrial inner membrane (part of erythroid lineage cell) [GO_REF:0000024]
   part of: positive regulation of heme biosynthetic process [GO_REF:0000024]
   directly positively regulates (+) step 2 (PPOX protoporphyrinogen oxidase activity, oxygen as acceptor) [sequence similarity: GO_REF:0000024]; step 3 (FECH protoporphyrin ferrochelatase activity) [sequence similarity: GO_REF:0000024]
2. protoporphyrinogen oxidase activity, oxygen as acceptor, enabled by PPOX [sequence similarity: GO_REF:0000024]
   protoporphyrinogen(2-) => protoporphyrin(2-) [GO_REF:0000024]
   occurs in: mitochondrial inner membrane (part of erythroid lineage cell) [GO_REF:0000024]
   part of: heme biosynthetic process [GO_REF:0000024]
3. protoporphyrin ferrochelatase activity, enabled by FECH [sequence similarity: GO_REF:0000024]
   protoporphyrin(2-) + iron(2+) => ferroheme b(2-) [GO_REF:0000024]
   occurs in: mitochondrial inner membrane (part of erythroid lineage cell) [GO_REF:0000024]
   part of: heme biosynthetic process [GO_REF:0000024]

Gene products: FECH, MIMS2, PPOX